3'-Keto-3'-deoxy-AMP (cpd04323) in ModelSEED biochemistry

formula C10H10N5O7P, charge -2, mass 344.0; SMILES Nc1ncnc2c1ncn2[C@@H]1O[C@H](COP(=O)([O-])[O-])C(=O)[C@H]1O; InChIKey VTZWDWJFPLLWGN-XMRAEQSQSA-L

KEGG C07025

Formed in:
- H2O + 3'-Keto-3'-deoxy-ATP => PPi + H+ + 3'-Keto-3'-deoxy-AMP (rxn03939)
- 3'-Amino-3'-deoxy-AMP => 3'-Keto-3'-deoxy-AMP (rxn03940, EC 2.-.-.-)
- 3'-Keto-3'-deoxy-ATP => PPi + 3'-Keto-3'-deoxy-AMP (rxn06949, EC 3.-.-.-)